POLQ: pathway-derived functional interactions
Reactome functional interaction network. Organism: Homo sapiens.

- POLQ is functionally linked, without direction, to [same complex, shared input] FEN1, MRE11, NBN, PARP1, RAD50, RBBP8.
- POLQ is inhibited by (-) [inhibition] BRCA2, RAD52.